Pathway: D-tagatose 6-phosphate degradation
Organism: Staphylococcus aureus (strain JH9)

Class: Carbohydrate metabolism

Sub-pathway: D-glyceraldehyde 3-phosphate and glycerone phosphate from D-tagatose 6-phosphate
Step 1 of 2: Tagatose-6-phosphate kinase, gene lacC (SaurJH9_2224), UniProt A5IUY2, EC 2.7.1.144
  D-tagatofuranose 6-phosphate + ATP = D-tagatofuranose 1,6-bisphosphate + ADP + H(+) [RHEA:12420]
  Evidence for the pathway: by sequence model
Step 2 of 2: Tagatose 1,6-diphosphate aldolase, gene lacD (SaurJH9_2223), UniProt A5IUY1, EC 4.1.2.40
  D-tagatofuranose 1,6-bisphosphate = D-glyceraldehyde 3-phosphate + dihydroxyacetone phosphate [RHEA:22948]
  Evidence for the pathway: by sequence model
